Asthagiri2001_MAPK_Asthagiri_adapt_fb (BioModels MODEL9147975215)

Publication: PMID 11312698

This is a complex model to examine mechanisms that govern MAPK pathway dynamics in Chinese hamster ovary (CHO) cell lines, particularly the role of adapter targeted negative feedback mechanism in generating complete signal adaptation. This model simulates the results as per the figure 7A of the paper by Asthagiri AR and Lauffenburger DA. Biotechnol Prog. 17(2):227-39.

Compartments: default_compartment (size 1e-18); geometry (size 3.9e-13)

Species
- R [geometry]: initial 0.42735
- C [geometry]: initial 0
- C_star_ [geometry]: initial 0
- C2 [geometry]: initial 0
- A1 [geometry]: initial 0.042735
- A2 [geometry]: initial 0.042735
- C_star_A1 [geometry]: initial 0
- A1A2 [geometry]: initial 0
- E0_star_ [geometry]: initial 0
- E0_star__slash_E1_activ_slash_E1_activ_cplx [geometry]: initial 0
- E1 [geometry]: initial 0.042735
- E1_star_ [geometry]: initial 0
- E1_star__slash_E2_activ_slash_E2_activ_cplx [geometry]: initial 0
- P1 [geometry]: initial 0.0213675
- P1_slash_E1_star__deactiv_slash_E1_star__deactiv_cplx [geometry]: initial 0
- E2 [geometry]: initial 0.042735
- E2_star_ [geometry]: initial 0
- E2_star__slash_E3_activ_slash_E3_activ_cplx [geometry]: initial 0
- P2 [geometry]: initial 0.0213675
- P2_slash_E2_star__deactiv_slash_E2_star__deactiv_cplx [geometry]: initial 0
- E3 [geometry]: initial 0.042735
- E3_star_ [geometry]: initial 0
- E3_star__slash_E4_activ_slash_E4_activ_cplx [geometry]: initial 0
- P3 [geometry]: initial 0.0213675
- P3_slash_E3_star__deactiv_slash_E3_star__deactiv_cplx [geometry]: initial 0
- E4 [geometry]: initial 0.042735
- E4_star_ [geometry]: initial 0
- E4_star__slash_E5_activ_slash_E5_activ_cplx [geometry]: initial 0
- E4_star__slash_E4_star__adpt_fb_slash_E4_star__adpt_fb_cplx [geometry]: initial 0
- P4 [geometry]: initial 0.0213675
- P4_slash_E4_star__deactiv_slash_E4_star__deactiv_cplx [geometry]: initial 0
- E5 [geometry]: initial 0.042735
- P5 [geometry]: initial 0.0213675
- P5_slash_E5_star__deactiv_slash_E5_star__deactiv_cplx [geometry]: initial 0
- E5_star_ [geometry]: initial 0
- A2_minus_ [geometry]: initial 0
- L [geometry]: initial 0.03; fixed. L CoInit = buffered at 0.03 uM from Asthagiri, A.R and Lauffenburger, D.A Biotechnol. Prog. 2001, 17, 227-239.

Reactions
1. L_minus_bind_minus_R: L [geometry] + R [geometry] <=> C [geometry]
   rate = kf * L * R - kb * C
   with kf = 6.49744e-14 litre^2 10^-6 mole^-1 second^-1, kb = 1.95e-15 litre second^-1
   Kf = 10^7/M-1 min-1 and Kr is 0.3 min-1 from Asthagiri, A.R and Lauffenburger, D.A Biotechnol. Prog. 2001, 227-239.
2. C_minus_dimer: 2 C [geometry] <=> C2 [geometry]
   rate = kf * C^2 - kb * C2
   with kf = 3.9e-13 litre^2 10^-6 mole^-1 second^-1, kb = 3.9e-13 litre second^-1
   Kc is 6*10^7 M-1 min-1 and Ku is 60 min-1 from Asthagiri, A.R and Lauffenburger, D.A Biotechnol. Prog. 2001, 227-239.
3. C2_minus_phos: C2 [geometry] <=> C_star_ [geometry]
   rate = kf * C2 - kb * C_star_
   with kf = 3.2487e-13 litre second^-1, kb = 3.2487e-14 litre second^-1
   Kc+ is 50min-1 and Kc- is 5min-1 from Asthagiri and 2001.
4. C_star__minus_bind_minus_A1: C_star_ [geometry] + A1 [geometry] <=> C_star_A1 [geometry]
   rate = kf * C_star_ * A1 - kb * C_star_A1
   with kf = 1.95004e-12 litre^2 10^-6 mole^-1 second^-1, kb = 1.95004e-13 litre second^-1
   Kf1 is 3*10^8 M-1 min-1 and Kr1 is 0.5/sec from Asthagiri and 2001
5. C_star_A1_minus_bind_minus_A2: C_star_A1 [geometry] + A2 [geometry] <=> E0_star_ [geometry]
   rate = kf * C_star_A1 * A2 - kb * E0_star_
   with kf = 1.95004e-12 litre^2 10^-6 mole^-1 second^-1, kb = 1.95004e-13 litre second^-1
   kf2 and kr2 are 3*10^8 M-1 min-1 and 0.5/sec from Asthagiri and Lauffenburger 20001.
6. A1_minus_bind_minus_A2: A2 [geometry] + A1 [geometry] <=> A1A2 [geometry]
   rate = kf * A2 * A1 - kb * A1A2
   with kf = 1.95004e-12 litre^2 10^-6 mole^-1 second^-1, kb = 1.95004e-13 litre second^-1
   Kc12 and Kd12 are 3*10^8 M-1 min-1 and 0.5/sec from Asthagiri and 2001.
7. C_star__minus_bind_minus_A1A2: A1A2 [geometry] + C_star_ [geometry] <=> E0_star_ [geometry]
   rate = kf * A1A2 * C_star_ - kb * E0_star_
   with kf = 1.95004e-12 litre^2 10^-6 mole^-1 second^-1, kb = 1.95004e-13 litre second^-1
   Kf12 and Kr12 are 3*10^8 M-1 min-1 and 0.5/sec from Asthagiri and 2001.
8. E0_star__slash_E1_activ_1: E1 [geometry] + E0_star_ [geometry] <=> E0_star__slash_E1_activ_slash_E1_activ_cplx [geometry]
   rate = k1 * E1 * E0_star_ - k2 * E0_star__slash_E1_activ_slash_E1_activ_cplx
   with k1 = 3.9e-12 litre^2 10^-6 mole^-1 second^-1, k2 = 1.95e-13 litre second^-1
   k1+ =6*10^8 M-1 min-1, k1- =30 min-1, kcat,1 =6 min-1 and km caluculated to 0.06 from Asthagiri and 2001.
9. E0_star__slash_E1_activ_2: E0_star__slash_E1_activ_slash_E1_activ_cplx [geometry] => E1_star_ [geometry] + E0_star_ [geometry]
   rate = k3 * E0_star__slash_E1_activ_slash_E1_activ_cplx
   with k3 = 3.9e-14 litre second^-1
10. E1_star__slash_E2_activ_1: E2 [geometry] + E1_star_ [geometry] <=> E1_star__slash_E2_activ_slash_E2_activ_cplx [geometry]
   rate = k1 * E2 * E1_star_ - k2 * E1_star__slash_E2_activ_slash_E2_activ_cplx
   with k1 = 3.9e-12 litre^2 10^-6 mole^-1 second^-1, k2 = 1.95e-13 litre second^-1
   k2+ =6*10^8 M-1 min-1, k2- =30 min-1, kcat,2 =6 min-1 from Asthagire and 2001
11. E1_star__slash_E2_activ_2: E1_star__slash_E2_activ_slash_E2_activ_cplx [geometry] => E2_star_ [geometry] + E1_star_ [geometry]
   rate = k3 * E1_star__slash_E2_activ_slash_E2_activ_cplx
   with k3 = 3.9e-14 litre second^-1
12. P1_slash_E1_star__deactiv_1: E1_star_ [geometry] + P1 [geometry] <=> P1_slash_E1_star__deactiv_slash_E1_star__deactiv_cplx [geometry]
   rate = k1 * E1_star_ * P1 - k2 * P1_slash_E1_star__deactiv_slash_E1_star__deactiv_cplx
   with k1 = 3.9e-12 litre^2 10^-6 mole^-1 second^-1, k2 = 1.95e-13 litre second^-1
   kp1+ =6*10^8 M-1 min-1, kp1- =30 min-1, kpcat,1 =6 min-1 form Asthagiri and 2001.
13. P1_slash_E1_star__deactiv_2: P1_slash_E1_star__deactiv_slash_E1_star__deactiv_cplx [geometry] => E1 [geometry] + P1 [geometry]
   rate = k3 * P1_slash_E1_star__deactiv_slash_E1_star__deactiv_cplx
   with k3 = 3.9e-14 litre second^-1
14. E2_star__slash_E3_activ_1: E3 [geometry] + E2_star_ [geometry] <=> E2_star__slash_E3_activ_slash_E3_activ_cplx [geometry]
   rate = k1 * E3 * E2_star_ - k2 * E2_star__slash_E3_activ_slash_E3_activ_cplx
   with k1 = 3.9e-12 litre^2 10^-6 mole^-1 second^-1, k2 = 1.95e-13 litre second^-1
   k3+ =6*10^8 M-1 min-1, k3- =30 min-1, kcat,3 =6 min-1 from Asthagiri and 2001.
15. E2_star__slash_E3_activ_2: E2_star__slash_E3_activ_slash_E3_activ_cplx [geometry] => E3_star_ [geometry] + E2_star_ [geometry]
   rate = k3 * E2_star__slash_E3_activ_slash_E3_activ_cplx
   with k3 = 3.9e-14 litre second^-1
16. P2_slash_E2_star__deactiv_1: E2_star_ [geometry] + P2 [geometry] <=> P2_slash_E2_star__deactiv_slash_E2_star__deactiv_cplx [geometry]
   rate = k1 * E2_star_ * P2 - k2 * P2_slash_E2_star__deactiv_slash_E2_star__deactiv_cplx
   with k1 = 3.9e-12 litre^2 10^-6 mole^-1 second^-1, k2 = 1.95e-13 litre second^-1
   kp2+ =6*10^8 M-1 min-1, kp2- = 30 min-1, kpcat,2 = 6 min-1 from Asthagiri and 2001.
17. P2_slash_E2_star__deactiv_2: P2_slash_E2_star__deactiv_slash_E2_star__deactiv_cplx [geometry] => E2 [geometry] + P2 [geometry]
   rate = k3 * P2_slash_E2_star__deactiv_slash_E2_star__deactiv_cplx
   with k3 = 3.9e-14 litre second^-1
18. E3_star__slash_E4_activ_1: E4 [geometry] + E3_star_ [geometry] <=> E3_star__slash_E4_activ_slash_E4_activ_cplx [geometry]
   rate = k1 * E4 * E3_star_ - k2 * E3_star__slash_E4_activ_slash_E4_activ_cplx
   with k1 = 3.9e-12 litre^2 10^-6 mole^-1 second^-1, k2 = 1.95e-13 litre second^-1
   k4+ = 6*10^8 M-1 min-1, k4- =30 min-1, kcat,4 =6 min-1 from Asthagiri and 2001.
19. E3_star__slash_E4_activ_2: E3_star__slash_E4_activ_slash_E4_activ_cplx [geometry] => E4_star_ [geometry] + E3_star_ [geometry]
   rate = k3 * E3_star__slash_E4_activ_slash_E4_activ_cplx
   with k3 = 3.9e-14 litre second^-1
20. P3_slash_E3_star__deactiv_1: E3_star_ [geometry] + P3 [geometry] <=> P3_slash_E3_star__deactiv_slash_E3_star__deactiv_cplx [geometry]
   rate = k1 * E3_star_ * P3 - k2 * P3_slash_E3_star__deactiv_slash_E3_star__deactiv_cplx
   with k1 = 3.9e-12 litre^2 10^-6 mole^-1 second^-1, k2 = 1.95e-13 litre second^-1
   kp3+ =6*10^8 M-1 min-1, kp3- =30 min-1, kpcat,3 =6 min-1 from Asthagiri and 2001.
21. P3_slash_E3_star__deactiv_2: P3_slash_E3_star__deactiv_slash_E3_star__deactiv_cplx [geometry] => E3 [geometry] + P3 [geometry]
   rate = k3 * P3_slash_E3_star__deactiv_slash_E3_star__deactiv_cplx
   with k3 = 3.9e-14 litre second^-1
22. E4_star__slash_E5_activ_1: E5 [geometry] + E4_star_ [geometry] <=> E4_star__slash_E5_activ_slash_E5_activ_cplx [geometry]
   rate = k1 * E5 * E4_star_ - k2 * E4_star__slash_E5_activ_slash_E5_activ_cplx
   with k1 = 3.9e-12 litre^2 10^-6 mole^-1 second^-1, k2 = 1.95e-13 litre second^-1
   k5+ =6*10^8 M-1 min-1, k5- =30 min-1, kcat,5 =6 min-1 from Asthagiri and 2001.
23. E4_star__slash_E5_activ_2: E4_star__slash_E5_activ_slash_E5_activ_cplx [geometry] => E5_star_ [geometry] + E4_star_ [geometry]
   rate = k3 * E4_star__slash_E5_activ_slash_E5_activ_cplx
   with k3 = 3.9e-14 litre second^-1
24. E4_star__slash_E4_star__adpt_fb_1: E0_star_ [geometry] + E4_star_ [geometry] <=> E4_star__slash_E4_star__adpt_fb_slash_E4_star__adpt_fb_cplx [geometry]
   rate = k1 * E0_star_ * E4_star_ - k2 * E4_star__slash_E4_star__adpt_fb_slash_E4_star__adpt_fb_cplx
   with k1 = 3.9e-12 litre^2 10^-6 mole^-1 second^-1, k2 = 1.95e-13 litre second^-1
   Implementation of adapter feedback induces adaptation of not only the target signal e0* but also signals downstream of the target. k5+ =6*10^8 M-1 min-1, k5- =30 min-1, kcat,5 =6 min-1 from Asthagiri and Lauffenburger 2001.
25. E4_star__slash_E4_star__adpt_fb_2: E4_star__slash_E4_star__adpt_fb_slash_E4_star__adpt_fb_cplx [geometry] => A2_minus_ [geometry] + E4_star_ [geometry]
   rate = k3 * E4_star__slash_E4_star__adpt_fb_slash_E4_star__adpt_fb_cplx
   with k3 = 3.9e-14 litre second^-1
26. P4_slash_E4_star__deactiv_1: E4_star_ [geometry] + P4 [geometry] <=> P4_slash_E4_star__deactiv_slash_E4_star__deactiv_cplx [geometry]
   rate = k1 * E4_star_ * P4 - k2 * P4_slash_E4_star__deactiv_slash_E4_star__deactiv_cplx
   with k1 = 3.9e-12 litre^2 10^-6 mole^-1 second^-1, k2 = 1.95e-13 litre second^-1
   kp4+ = 6*10^8 M-1 min-1, kp4- =30 min-1, kpcat,4 =6 min-1 from Asthagiri and 2001.
27. P4_slash_E4_star__deactiv_2: P4_slash_E4_star__deactiv_slash_E4_star__deactiv_cplx [geometry] => E4 [geometry] + P4 [geometry]
   rate = k3 * P4_slash_E4_star__deactiv_slash_E4_star__deactiv_cplx
   with k3 = 3.9e-14 litre second^-1
28. P5_slash_E5_star__deactiv_1: E5_star_ [geometry] + P5 [geometry] <=> P5_slash_E5_star__deactiv_slash_E5_star__deactiv_cplx [geometry]
   rate = k1 * E5_star_ * P5 - k2 * P5_slash_E5_star__deactiv_slash_E5_star__deactiv_cplx
   with k1 = 3.9e-12 litre^2 10^-6 mole^-1 second^-1, k2 = 1.95e-13 litre second^-1
   kp5+ = 6*10^8 M-1 min-1, kp5- = 30 min-1, kpcat,5 = 6 min-1 from Asthagiri and 2001.
29. P5_slash_E5_star__deactiv_2: P5_slash_E5_star__deactiv_slash_E5_star__deactiv_cplx [geometry] => E5 [geometry] + P5 [geometry]
   rate = k3 * P5_slash_E5_star__deactiv_slash_E5_star__deactiv_cplx
   with k3 = 3.9e-14 litre second^-1